MNXR161427: Phospholipid: diacylglycerol acyltransferase (16:1(9Z)/14:0/16:1(9Z))

Reaction: 1,2-Diacyl-sn-glycerol(16:1(9Z)/14:0) (MNXM1091519) + Phosphatidylcholine(18:2(9Z,12Z)/16:1(9Z)) (MNXM1093780) = 1-18:2(9Z,12Z)-2-lysophosphatidylcholine (MNXM1091653) + Triacylglycerol (16:1(9Z)/14:0/16:1(9Z)) (MNXM1094187)
Not balanced or not checked.
Compounds:
- 1,2-Diacyl-sn-glycerol(16:1(9Z)/14:0) (MNXM1091519; biggM:12dgr1619Z140)
- Phosphatidylcholine(18:2(9Z,12Z)/16:1(9Z)) (MNXM1093780; biggM:pc182n61619Z)
- 1-18:2(9Z,12Z)-2-lysophosphatidylcholine (MNXM1091653; biggM:1agpc182)
- Triacylglycerol (16:1(9Z)/14:0/16:1(9Z)) (MNXM1094187; biggM:tag1619Z1401619Z)

The same reaction in each source database:
- BiGG PLDAGAT_HDE_MYRS_HDE_PC_8_c (Phospholipid: diacylglycerol acyltransferase (16:1(9Z)/14:0/16:1(9Z))): 1-18:2(9Z,12Z)-2-lysophosphatidylcholine + Triacylglycerol (16:1(9Z)/14:0/16:1(9Z)) = 1,2-Diacyl-sn-glycerol(16:1(9Z)/14:0) + Phosphatidylcholine(18:2(9Z,12Z)/16:1(9Z))
